Caption: Schematic representation of Notch signaling pathway. A Notch receptor binds to cell‐bound or soluble Delta/Jagged ligands. Bound Notch is first cleaved by ADAM to release the extracellular portion. Gamma secretase then catalyzes a second cleavage event, liberating NICD into the intracellular space. NICD can interact with other pathways independent of transcriptional activity through noncanonical signaling or translocate to the nucleus, associate with CSL and MAML, and promote expression of target genes through canonical signaling.Abbreviations: GSI, gamma secretase inhibitor; MAML, mastermind‐like family; NICD, Notch intracellular domain.
Paper: Gamma Secretase Inhibitors in Cancer: A Current Perspective on Clinical Performance. Tyler R. McCaw, et al. Oncologist. 2021 Apr;26(4):e608-e621. PMC8018325, Figure 1
Pathway figure: Notch signaling pathway
